ZNF215: innate immunity interactions
Curated in InnateDB. Organism: Homo sapiens.

- ZSCAN20 interacts with ZNF215 (physical association). anti tag coimmunoprecipitation, epithelial cell, embryonic kidney cell line, PMID 26186194